Organism: Acinetobacter baumannii (strain AYE)

Sub-pathway: chorismate from D-erythrose 4-phosphate and phosphoenolpyruvate
Step 2 of 7: 3-dehydroquinate synthase, gene aroB (ABAYE0296), UniProt B0V8M9, EC 4.2.3.4
  7-phospho-2-dehydro-3-deoxy-D-arabino-heptonate = 3-dehydroquinate + phosphate [RHEA:21968]
  Cofactors: Co(2+), Zn(2+), NAD(+)
  Location: Cytoplasm
  Function: Catalyzes the conversion of 3-deoxy-D-arabino-heptulosonate 7-phosphate (DAHP) to dehydroquinate (DHQ).
  Evidence for the pathway: by sequence model
Step 3 of 7: 3-dehydroquinate dehydratase, gene aroQ (ABAYE1539), UniProt B0V732, EC 4.2.1.10
  3-dehydroquinate = 3-dehydroshikimate + H2O [RHEA:21096]
  Function: Catalyzes a trans-dehydration via an enolate intermediate.
  Evidence for the pathway: by sequence model
Step 4 of 7: Shikimate dehydrogenase (NADP(+)), gene aroE (ABAYE0377), UniProt B0V707, EC 1.1.1.25
  shikimate + NADP(+) = 3-dehydroshikimate + NADPH + H(+) [RHEA:17737]
  Evidence for the pathway: by sequence model
Step 5 of 7: Shikimate kinase, gene aroK (ABAYE0295), UniProt B0V8M8, EC 2.7.1.71
  shikimate + ATP = 3-phosphoshikimate + ADP + H(+) [RHEA:13121]
  Cofactors: Mg(2+)
  Location: Cytoplasm
  Evidence for the pathway: by sequence model
Step 7 of 7: Chorismate synthase, gene aroC (ABAYE1953), UniProt B0VDX7, EC 4.2.3.5
  5-O-(1-carboxyvinyl)-3-phosphoshikimate = chorismate + phosphate [RHEA:21020]
  Cofactors: FMNH2
  Function: Catalyzes the anti-1,4-elimination of the C-3 phosphate and the C-6 proR hydrogen from 5-enolpyruvylshikimate-3-phosphate (EPSP) to yield chorismate, which is the branch point compound that serves as the starting substrate for the three terminal pathways of aromatic amino acid biosynthesis. This reaction introduces a second double bond into the aromatic ring system.
  Evidence for the pathway: by sequence model

Pathway: chorismate biosynthesis (metabolic intermediate biosynthesis) in Acinetobacter baumannii (strain AYE).
